Hydrogen Sulfide Metabolite, Sodium Thiosulfate: Clinical Applications and Underlying Molecular Mechanisms
Hydrogen Sulfide Metabolite, Sodium Thiosulfate: Clinical Applications and Underlying Molecular Mechanisms. Max Y. Zhang, et al. Int J Mol Sci. 2021 Jun;22(12):6452. PMC8235480, F2

Proposed overview of cytoprotective effects of thiosulfate against oxidative stress. Thiosulfate (S2O32−) is produced from hydrogen sulfide (H2S) via sulfide oxidation pathway. The bound sulfur on thiosulfate activates the Nrf2 system through the structural change of Keap1 proteins and induction of phosphorylated AKT. The nuclear translocation of phosphorylated Nrf2 binds to ARE to promote expression of various antioxidative gene clusters. Thiosulfate also contributes to anti-apoptotic signaling via inhibition of JNK phosphorylation. ROS, reactive oxygen species; GSH, glutathione; HO-1, heme oxygenase-1; Bcl-2, B-cell lymphoma-2; ARE, antioxidant response element; Nrf2, nuclear factor erythroid-related factor 2; Keap1, Kelch-like ECH-associated protein 1; AKT, protein kinase B; JNK, c-Jun N-terminal kinases.

Candidate Mus musculus genes, from OCR of the figure and alias matching: 106821731, H2-S, Keap1
